Oxabolone cipionate (JAN/INN)
KEGG drug D01149

[Properties]
- Formula: C26H38O4
- Exact mass: 414.2770
- Mol weight: 414.58

[Efficacy]
- Anabolic, Androgen receptor agonist

[Targets]
- NR3C4 (AR)

[Interactions]
- Drug interaction

[Class]
- Hormonal agent
- DG01590  Androgen receptor agonist
- DG01605  Anabolic steroid

[Classification]
- Anatomical Therapeutic Chemical (ATC) classification > A ALIMENTARY TRACT AND METABOLISM > A14 ANABOLIC AGENTS FOR SYSTEMIC USE > A14A ANABOLIC STEROIDS > A14AB Estren derivatives > A14AB03 Oxabolone cipionate
- Drug groups > Hormonal agent > DG01590  Androgen receptor agonist > DG01605  Anabolic steroid
- Target-based classification of drugs > Nuclear receptors > Estrogen like receptors > 3-Ketosteroid receptor > NR3C4 (AR)

[Comment]
- Estren derivative
- ATC code: A14AB03

[Cross-references]
- CAS: 1254-35-9
- PubChem: 7848212
- LigandBox: D01149
- NIKKAJI: J7.476D
